Glycan: UDP-L-arabinose
KEGG glycan G11111
Also called: (UDP-LAra)1

Properties:
* Composition: (UDP-LAra)1

Comment:
* Same as: C00935
